Glycolysis
Signalling relations curated in SPIKE. Organism: Homo sapiens.
Glycolysis

Upstream: GAPDH activates (+) Glycolysis by indirect [Boiteux 1981, PMID 6115423]
Upstream: ENO1 activates (+) Glycolysis by indirect [Boiteux 1981, PMID 6115423]
Upstream: ALDOA activates (+) Glycolysis by indirect [Boiteux 1981, PMID 6115423]
Upstream: TPI1 activates (+) Glycolysis by indirect [Boiteux 1981, PMID 6115423]
Upstream: PKM activates (+) Glycolysis by indirect [Boiteux 1981, PMID 6115423]